closantel
Mus musculus, Comparative Toxicogenomics Database, MeSH C023342

Interactions in context:
- ABCB1A protein results in decreased susceptibility to closantel (PMID 20513441)
- closantel results in increased susceptibility to [ABCB1A protein results in increased transport of Xanthenes] (PMID 20513441)
